MNXR145451: Lanosterol synthase

Reaction: (S)-2,3-epoxysqualene (MNXM727928) = lanosterol (MNXM736942)
Mass and charge balanced.
Compounds:
- (S)-2,3-epoxysqualene (MNXM727928; chebi:15441), C30H50O, charge 0, SMILES CC(C)=CCC/C(C)=C/CC/C(C)=C/CC/C=C(\C)CC/C=C(\C)CC[C@@H]1OC1(C)C
- lanosterol (MNXM736942; chebi:16521), C30H50O, charge 0, SMILES CC(C)=CCC[C@@H](C)[C@H]1CC[C@@]2(C)C3=C(CC[C@]12C)[C@@]1(C)CC[C@H](O)C(C)(C)[C@@H]1CC3
EC numbers: 5.4.99.7 (lanosterol synthase)

The same reaction in each source database:
- BiGG LNSTLS (Lanosterol synthase): Lanosterol C30H50O = S  Squalene 2 3 epoxide C30H50O
- BiGG LNSTLSr (Lanosterol synthase): Lanosterol C30H50O = S  Squalene 2 3 epoxide C30H50O
- KEGG R03199 ((S)-2,3-epoxysqualene mutase (cyclizing, lanosterol-forming)): (S)-2,3-Epoxysqualene <=> Lanosterol
- MetaCyc LANOSTEROL-SYNTHASE-RXN: (3S)-2,3-epoxy-2,3-dihydrosqualene => lanosterol
- Rhea 14621: (S)-2,3-epoxysqualene = lanosterol
- SABIO-RK 3027: (S)-2,3-Epoxysqualene = Lanosterol
- ModelSEED rxn02290 ((S)-2,3-Epoxysqualene mutase (cyclizing, lanosterol-forming); (3S)-2,3-epoxy-2,3-dihydrosqualene mutase (cyclizing, lanosterol-forming); (S)-2,3-epoxysqualene mutase (cyclizing, lanosterol-forming); 2,3-epoxysqualene lanosterol cyclase; 2,3-oxidosqualene cyclase; 2,3-oxidosqualene sterol cyclase; 2,3-oxidosqualene-lanosterol cyclase; Lanosterol synthase; R03199; lanosterol 2,3-oxidosqualene cyclase; lanosterol synthase; oxidosqualene cyclase; oxidosqualene-lanosterol cyclase; squalene 2,3-epoxide:lanosterol cyclase; squalene epoxidase-cyclase; squalene-2,3-oxide-lanosterol cyclase): Squalene 2,3-oxide = Lanosterol
- ModelSEED rxn20024 (oxidosqualene-lanosterol cyclase; (3S)-2,3-epoxy-2,3-dihydrosqualene mutase (cyclizing, lanosterol-forming); (S)-2,3-Epoxysqualene mutase (cyclizing, lanosterol-forming); (S)-2,3-epoxysqualene mutase (cyclizing, lanosterol-forming); 2,3-epoxysqualene lanosterol cyclase; 2,3-oxidosqualene cyclase; 2,3-oxidosqualene sterol cyclase; 2,3-oxidosqualene-lanosterol cyclase; LANOSTEROL-SYNTHASE-RXN.m; Lanosterol synthase; lanosterol 2,3-oxidosqualene cyclase; lanosterol synthase; oxidosqualene cyclase; squalene 2,3-epoxide:lanosterol cyclase; squalene epoxidase-cyclase; squalene-2,3-oxide-lanosterol cyclase): Squalene 2,3-oxide = Lanosterol
- ModelSEED rxn20025 (oxidosqualene-lanosterol cyclase; (3S)-2,3-epoxy-2,3-dihydrosqualene mutase (cyclizing, lanosterol-forming); (S)-2,3-Epoxysqualene mutase (cyclizing, lanosterol-forming); (S)-2,3-epoxysqualene mutase (cyclizing, lanosterol-forming); 2,3-epoxysqualene lanosterol cyclase; 2,3-oxidosqualene cyclase; 2,3-oxidosqualene sterol cyclase; 2,3-oxidosqualene-lanosterol cyclase; LANOSTEROL-SYNTHASE-RXN.r; Lanosterol synthase; lanosterol 2,3-oxidosqualene cyclase; lanosterol synthase; oxidosqualene cyclase; squalene 2,3-epoxide:lanosterol cyclase; squalene epoxidase-cyclase; squalene-2,3-oxide-lanosterol cyclase): Squalene 2,3-oxide = Lanosterol
- VMH HMR_1473: (S)-2,3-epoxysqualene => lanosterol
- VMH LNSTLSr: (S)-2,3-epoxysqualene => lanosterol
- VMH SSQEPXS: lanosterol => (S)-2,3-epoxysqualene
